Proposed p53 signaling pathway in PQ-treated rat lungs
Pulmonary Proteome and Protein Networks in Response to the Herbicide Paraquat in Rats. Il Kyu Cho, et al. J Proteomics Bioinform. 2015 May;8(5):67-79. PMC4629535, Figure 4

Automatic matches of the figure's words to Homo sapiens gene names (unchecked): PTEN, ATR, ATM, HIPK2, CTNNB1, E2F1, BRCA1, MDM2, BAX, PERP, FAS, TIGAR, GML, AIP
